Arginine biosynthesis in Rhodotorula toruloides
Subsystem of rhto, a genome-scale metabolic model of Rhodotorula toruloides. It holds 22 reactions and 16 genes.

- ATP + N-acetyl-L-glutamate => ADP + N-acetyl-L-gamma-glutamyl phosphate in the mitochondrion. acetylglutamate kinase (EC 1.2.1.38, 2.7.2.8), encoded by RHTO_01392. Included by getModelFromHomology
- H+ + N-acetyl-L-gamma-glutamyl phosphate + NADPH => 2-acetamido-5-oxopentanoate + NADP(+) + phosphate in the mitochondrion. N-acetyl-g-glutamyl-phosphate reductase (EC 1.2.1.38, 2.7.2.8), encoded by RHTO_01392. Included by getModelFromHomology
- 2-acetamido-5-oxopentanoate + L-glutamate => 2-oxoglutarate + N(2)-acetyl-L-ornithine in the mitochondrion. acteylornithine transaminase (EC 2.6.1.11), encoded by RHTO_07003. Included by getModelFromHomology
- 2-oxoglutarate + L-alanine <=> L-glutamate + pyruvate in the mitochondrion. L-alanine transaminase (EC 2.6.1.2), encoded by RHTO_04103. Included by getModelFromHomology
- L-glutamate + oxaloacetate => 2-oxoglutarate + L-aspartate in the mitochondrion. aspartate transaminase (EC 2.6.1.1), encoded by RHTO_01027. Included by getModelFromHomology
- 2-oxoglutarate + erythro-4-hydroxy-L-glutamic acid => 4-hydroxy-2-oxoglutarate + L-glutamate in the mitochondrion. L-erythro-4-hydroxyglutamate:2-oxoglutarate aminotransferase (EC 2.6.1.1), encoded by RHTO_01027. Included by getModelFromHomology
- acetyl-CoA + L-glutamate => CoA + H+ + N-acetyl-L-glutamate in the mitochondrion. N-acteylglutamate synthase (EC 2.3.1.1, 2.3.1.35), encoded by RHTO_05134. Included by getModelFromHomology
- L-glutamate + N(2)-acetyl-L-ornithine => N-acetyl-L-glutamate + ornithine in the mitochondrion. ornithine transacetylase (EC 2.3.1.1, 2.3.1.35), encoded by RHTO_05134. Included by getModelFromHomology
- 3 H+ + H2O + urea-1-carboxylic acid => 2 ammonium + 2 CO2 in the cytoplasm. allophanate hydrolase (EC 3.5.1.54, 6.3.4.6), encoded by RHTO_01350 or RHTO_01732 or RHTO_02628. Included by getModelFromHomology
- H2O + L-arginine => ornithine + urea in the cytoplasm. arginase (EC 3.5.3.1), encoded by RHTO_05160. Included by getModelFromHomology
- carbamoyl phosphate + ornithine => H+ + L-citrulline + phosphate in the cytoplasm. ornithine carbamoyltransferase (EC 2.1.3.3), encoded by RHTO_06326. Included by getModelFromHomology
- ATP + L-aspartate + L-citrulline <=> (N(omega)-L-arginino)succinic acid + AMP + diphosphate + H+ in the cytoplasm. argininosuccinate synthase (EC 6.3.4.5), encoded by RHTO_05147. Included by getModelFromHomology
- (N(omega)-L-arginino)succinic acid <=> fumarate + L-arginine in the cytoplasm. argininosuccinate lyase (EC 4.3.2.1), encoded by RHTO_00558. Included by getModelFromHomology
- ATP + bicarbonate + urea => ADP + H+ + phosphate + urea-1-carboxylic acid in the cytoplasm. urea carboxylase (EC 3.5.1.54, 6.3.4.6), encoded by RHTO_01350 or RHTO_01732 or RHTO_02628. Included by getModelFromHomology
- 2-oxoglutarate + L-aspartate <=> L-glutamate + oxaloacetate in the cytoplasm. aspartate transaminase (EC 2.6.1.1), encoded by RHTO_00425 or RHTO_01027. Included by getModelFromHomology
- H2O + L-glutamate + NAD => 2-oxoglutarate + ammonium + H+ + NADH in the cytoplasm. glutamate dehydrogenase (NAD) (EC 1.4.1.2), encoded by RHTO_07718. Included by getModelFromHomology
- 2-oxoglutarate + ammonium + H+ + NADPH => H2O + L-glutamate + NADP(+) in the cytoplasm. glutamate dehydrogenase (NADP) (EC 1.4.1.4), encoded by RHTO_04650. Included by getModelFromHomology
- ammonium + ATP + L-glutamate => ADP + H+ + L-glutamine + phosphate in the cytoplasm. glutamine synthetase (EC 6.3.1.2), encoded by RHTO_00673. Included by getModelFromHomology
- 2-oxoglutarate + erythro-4-hydroxy-L-glutamic acid => 4-hydroxy-2-oxoglutarate + L-glutamate in the cytoplasm. L-erythro-4-hydroxyglutamate:2-oxoglutarate aminotransferase (EC 2.6.1.1), encoded by RHTO_00425 or RHTO_01027. Included by getModelFromHomology
- 2-oxoglutarate + L-aspartate <=> L-glutamate + oxaloacetate in the peroxisome. aspartate transaminase (EC 2.6.1.1), encoded by RHTO_00425 or RHTO_01027. Included by getModelFromHomology
- 3-(4-hydroxyphenyl)pyruvate + L-glutamate => 2-oxoglutarate + L-tyrosine in the peroxisome. tyrosine transaminase (EC 2.6.1.1), encoded by RHTO_00425 or RHTO_01027. Included by getModelFromHomology
- 2-oxoglutarate + erythro-4-hydroxy-L-glutamic acid => 4-hydroxy-2-oxoglutarate + L-glutamate in the peroxisome. L-erythro-4-hydroxyglutamate:2-oxoglutarate aminotransferase (EC 2.6.1.1), encoded by RHTO_00425 or RHTO_01027. Included by getModelFromHomology